TGM2: innate immunity interactions
Curated in InnateDB. Organism: Homo sapiens.

- TGM2 physically associates with GSTP1 (physical association; GSTP1 DNA). coimmunoprecipitation, neuroblast, neuroblastoma cell line, PMID 9973324